RCK2 (SGD:S000004238)
GO-CAM causal activity model. Organism: Saccharomyces cerevisiae S288C.

Annotated activities:
- RCK2 acts in regulation of meiotic nuclear division [PMID 10778743]
- RCK2 acts in osmosensory signaling pathway [PMID 11344302]
- RCK2 acts in cellular response to oxidative stress [PMID 15341652, PMID 16381815]
- RCK2 has protein kinase activity [PMID 16319894]
- RCK2 has protein serine/threonine kinase activity [PMID 11344302]
Other statements:
- RCK2 (located in cytoplasm) [PMID 14562095]